A KEGG ortholog group

Pathways
* Osteoclast differentiation (map04380)

Diseases
* Alzheimer disease (H00056)
* Nasu-Hakola disease (H00438)

Name of this ortholog: triggering receptor expressed on myeloid cells 2
KEGG ortholog K14378
Symbol: TREM2

Genes in model organisms
* Homo sapiens (human): TREM2
* Mus musculus (house mouse): Trem2
* Rattus norvegicus (rat): Trem2

References
* Bouchon A et al. Cutting edge: inflammatory responses can be triggered by TREM-1, a novel receptor expressed on neutrophils and monocytes. J Immunol 164:4991-5 (2000) doi:10.4049/jimmunol.164.10.4991
* Daws MR et al. Cloning and characterization of a novel mouse myeloid DAP12-associated receptor family.
